Curated chemical-gene interactions, Comparative Toxicogenomics Database (part 3 of 4)
Organism: Mus musculus

- [Benzo(a)pyrene co-treated with benz(a)anthracene co-treated with benzo(b)fluoranthene co-treated with the compound] results in decreased expression of LRRK1 mRNA (PMID 27858113)
- [Benzo(a)pyrene co-treated with benz(a)anthracene co-treated with benzo(b)fluoranthene co-treated with the compound] results in increased expression of LRTM2 mRNA (PMID 27858113)
- [Benzo(a)pyrene co-treated with benz(a)anthracene co-treated with benzo(b)fluoranthene co-treated with the compound] results in increased expression of LST1 mRNA (PMID 27858113)
- [Benzo(a)pyrene co-treated with benz(a)anthracene co-treated with benzo(b)fluoranthene co-treated with the compound] results in increased expression of LTC4S mRNA (PMID 27858113)
- [Benzo(a)pyrene co-treated with benz(a)anthracene co-treated with benzo(b)fluoranthene co-treated with the compound] results in decreased expression of LUM mRNA (PMID 27858113)
- [Benzo(a)pyrene co-treated with benz(a)anthracene co-treated with benzo(b)fluoranthene co-treated with the compound] results in increased expression of LY6A mRNA (PMID 27858113)
- [Benzo(a)pyrene co-treated with benz(a)anthracene co-treated with benzo(b)fluoranthene co-treated with the compound] results in increased expression of LY6G mRNA (PMID 27858113)
- [Benzo(a)pyrene co-treated with benz(a)anthracene co-treated with benzo(b)fluoranthene co-treated with the compound] results in increased expression of LYVE1 mRNA (PMID 27858113)
- [Benzo(a)pyrene co-treated with benz(a)anthracene co-treated with benzo(b)fluoranthene co-treated with the compound] results in decreased expression of LZTS3 mRNA (PMID 27858113)
- [Benzo(a)pyrene co-treated with benz(a)anthracene co-treated with benzo(b)fluoranthene co-treated with the compound] results in decreased expression of MAGI3 mRNA (PMID 27858113)
- [Benzo(a)pyrene co-treated with benz(a)anthracene co-treated with benzo(b)fluoranthene co-treated with the compound] results in decreased expression of MAGT1 mRNA (PMID 27858113)
- [Benzo(a)pyrene co-treated with benz(a)anthracene co-treated with benzo(b)fluoranthene co-treated with the compound] results in increased expression of MAOA mRNA (PMID 27858113)
- [Benzo(a)pyrene co-treated with benz(a)anthracene co-treated with benzo(b)fluoranthene co-treated with the compound] results in increased expression of MAP4K4 mRNA (PMID 27858113)
- [Benzo(a)pyrene co-treated with benz(a)anthracene co-treated with benzo(b)fluoranthene co-treated with the compound] results in increased expression of MARCO mRNA (PMID 27858113)
- [Benzo(a)pyrene co-treated with benz(a)anthracene co-treated with benzo(b)fluoranthene co-treated with the compound] results in decreased expression of MARVELD3 mRNA (PMID 27858113)
- [Benzo(a)pyrene co-treated with benz(a)anthracene co-treated with benzo(b)fluoranthene co-treated with the compound] results in increased expression of MAT1A mRNA (PMID 27858113)
- [Benzo(a)pyrene co-treated with benz(a)anthracene co-treated with benzo(b)fluoranthene co-treated with the compound] results in increased expression of MBOAT2 mRNA (PMID 27858113)
- [Benzo(a)pyrene co-treated with benz(a)anthracene co-treated with benzo(b)fluoranthene co-treated with the compound] results in increased expression of MCAM mRNA (PMID 27858113)
- [Benzo(a)pyrene co-treated with benz(a)anthracene co-treated with benzo(b)fluoranthene co-treated with the compound] results in increased expression of MDM2 mRNA (PMID 27858113)
- [Benzo(a)pyrene co-treated with benz(a)anthracene co-treated with benzo(b)fluoranthene co-treated with the compound] results in decreased expression of MDM4 mRNA (PMID 27858113)
- [Benzo(a)pyrene co-treated with benz(a)anthracene co-treated with benzo(b)fluoranthene co-treated with the compound] results in decreased expression of MDN1 mRNA (PMID 27858113)
- [Benzo(a)pyrene co-treated with benz(a)anthracene co-treated with benzo(b)fluoranthene co-treated with the compound] results in decreased expression of MFAP1B mRNA (PMID 27858113)
- [Benzo(a)pyrene co-treated with benz(a)anthracene co-treated with benzo(b)fluoranthene co-treated with the compound] results in decreased expression of MFAP2 mRNA (PMID 27858113)
- [Benzo(a)pyrene co-treated with benz(a)anthracene co-treated with benzo(b)fluoranthene co-treated with the compound] results in increased expression of MFAP4 mRNA (PMID 27858113)
- [Benzo(a)pyrene co-treated with benz(a)anthracene co-treated with benzo(b)fluoranthene co-treated with the compound] results in decreased expression of MGAT2 mRNA (PMID 27858113)
- [Benzo(a)pyrene co-treated with benz(a)anthracene co-treated with benzo(b)fluoranthene co-treated with the compound] results in decreased expression of MGLL mRNA (PMID 27858113)
- [Benzo(a)pyrene co-treated with benz(a)anthracene co-treated with benzo(b)fluoranthene co-treated with the compound] results in increased expression of MGMT mRNA (PMID 27858113)
- [Benzo(a)pyrene co-treated with benz(a)anthracene co-treated with benzo(b)fluoranthene co-treated with the compound] results in decreased expression of MIDEAS mRNA (PMID 27858113)
- [benz(a)anthracene co-treated with benzo(b)fluoranthene co-treated with Benzo(a)pyrene co-treated with the compound] results in increased expression of MKI67 protein (PMID 38237855)
- [Benzo(a)pyrene co-treated with benz(a)anthracene co-treated with benzo(b)fluoranthene co-treated with the compound] results in increased expression of MKI67 mRNA (PMID 27858113)
- [Benzo(a)pyrene co-treated with benz(a)anthracene co-treated with benzo(b)fluoranthene co-treated with the compound] results in decreased expression of MMP14 mRNA (PMID 27858113)
- [Benzo(a)pyrene co-treated with benz(a)anthracene co-treated with benzo(b)fluoranthene co-treated with the compound] results in increased expression of MMP8 mRNA (PMID 27858113)
- [Benzo(a)pyrene co-treated with benz(a)anthracene co-treated with benzo(b)fluoranthene co-treated with the compound] results in increased expression of MMRN2 mRNA (PMID 27858113)
- [Benzo(a)pyrene co-treated with benz(a)anthracene co-treated with benzo(b)fluoranthene co-treated with the compound] results in decreased expression of MPEG1 mRNA (PMID 27858113)
- [Benzo(a)pyrene co-treated with benz(a)anthracene co-treated with benzo(b)fluoranthene co-treated with the compound] results in increased expression of MS4A1 mRNA (PMID 27858113)
- [Benzo(a)pyrene co-treated with benz(a)anthracene co-treated with benzo(b)fluoranthene co-treated with the compound] results in increased expression of MS4A4C mRNA (PMID 27858113)
- [Benzo(a)pyrene co-treated with benz(a)anthracene co-treated with benzo(b)fluoranthene co-treated with the compound] results in decreased expression of MSLN mRNA (PMID 27858113)
- [Benzo(a)pyrene co-treated with benz(a)anthracene co-treated with benzo(b)fluoranthene co-treated with the compound] results in increased expression of MSR1 mRNA (PMID 27858113)
- [Benzo(a)pyrene co-treated with benz(a)anthracene co-treated with benzo(b)fluoranthene co-treated with the compound] results in increased expression of MTHFD1L mRNA (PMID 27858113)
- [Benzo(a)pyrene co-treated with benz(a)anthracene co-treated with benzo(b)fluoranthene co-treated with the compound] results in increased expression of MTMR10 mRNA (PMID 27858113)
- [Benzo(a)pyrene co-treated with benz(a)anthracene co-treated with benzo(b)fluoranthene co-treated with the compound] results in decreased expression of MYADM mRNA (PMID 27858113)
- [Benzo(a)pyrene co-treated with benz(a)anthracene co-treated with benzo(b)fluoranthene co-treated with the compound] results in increased expression of MYO1G mRNA (PMID 27858113)
- [Benzo(a)pyrene co-treated with benz(a)anthracene co-treated with benzo(b)fluoranthene co-treated with the compound] results in increased expression of NAT8 mRNA (PMID 27858113)
- [Benzo(a)pyrene co-treated with benz(a)anthracene co-treated with benzo(b)fluoranthene co-treated with the compound] results in increased expression of NCAPH mRNA (PMID 27858113)
- [Benzo(a)pyrene co-treated with benz(a)anthracene co-treated with benzo(b)fluoranthene co-treated with the compound] results in decreased expression of NCBP2 mRNA (PMID 27858113)
- [Benzo(a)pyrene co-treated with benz(a)anthracene co-treated with benzo(b)fluoranthene co-treated with the compound] results in decreased expression of NCBP3 mRNA (PMID 27858113)
- [Benzo(a)pyrene co-treated with benz(a)anthracene co-treated with benzo(b)fluoranthene co-treated with the compound] results in decreased expression of ND4L mRNA (PMID 27858113)
- [Benzo(a)pyrene co-treated with benz(a)anthracene co-treated with benzo(b)fluoranthene co-treated with the compound] results in decreased expression of ND6 mRNA (PMID 27858113)
- [Benzo(a)pyrene co-treated with benz(a)anthracene co-treated with benzo(b)fluoranthene co-treated with the compound] results in increased expression of NEU2 mRNA (PMID 27858113)
- [Benzo(a)pyrene co-treated with benz(a)anthracene co-treated with benzo(b)fluoranthene co-treated with the compound] results in decreased expression of NFATC1 mRNA (PMID 27858113)
- [Benzo(a)pyrene co-treated with benz(a)anthracene co-treated with benzo(b)fluoranthene co-treated with the compound] results in increased expression of NFE2 mRNA (PMID 27858113)
- [Benzo(a)pyrene co-treated with benz(a)anthracene co-treated with benzo(b)fluoranthene co-treated with the compound] results in decreased expression of NFIL3 mRNA (PMID 27858113)
- [Benzo(a)pyrene co-treated with benz(a)anthracene co-treated with benzo(b)fluoranthene co-treated with the compound] results in increased expression of NHLRC2 mRNA (PMID 27858113)
- [Benzo(a)pyrene co-treated with benz(a)anthracene co-treated with benzo(b)fluoranthene co-treated with the compound] results in decreased expression of NKTR mRNA (PMID 27858113)
- [Benzo(a)pyrene co-treated with benz(a)anthracene co-treated with benzo(b)fluoranthene co-treated with the compound] results in decreased expression of NOTCH1 mRNA (PMID 27858113)
- [Benzo(a)pyrene co-treated with benz(a)anthracene co-treated with benzo(b)fluoranthene co-treated with the compound] results in decreased expression of NPHP1 mRNA (PMID 27858113)
- [Benzo(a)pyrene co-treated with benz(a)anthracene co-treated with benzo(b)fluoranthene co-treated with the compound] results in increased expression of NPR3 mRNA (PMID 27858113)
- [Benzo(a)pyrene co-treated with benz(a)anthracene co-treated with benzo(b)fluoranthene co-treated with the compound] results in increased expression of NPY1R mRNA (PMID 27858113)
- [Benzo(a)pyrene co-treated with benz(a)anthracene co-treated with benzo(b)fluoranthene co-treated with the compound] results in increased expression of NR1D1 mRNA (PMID 27858113)
- [Benzo(a)pyrene co-treated with benz(a)anthracene co-treated with benzo(b)fluoranthene co-treated with the compound] results in increased expression of NR1D2 mRNA (PMID 27858113)
- [Benzo(a)pyrene co-treated with benz(a)anthracene co-treated with benzo(b)fluoranthene co-treated with the compound] results in decreased expression of NRCAM mRNA (PMID 27858113)
- [Benzo(a)pyrene co-treated with benz(a)anthracene co-treated with benzo(b)fluoranthene co-treated with the compound] results in decreased expression of NSD1 mRNA (PMID 27858113)
- [Benzo(a)pyrene co-treated with benz(a)anthracene co-treated with benzo(b)fluoranthene co-treated with the compound] results in increased expression of NT5DC2 mRNA (PMID 27858113)
- [Benzo(a)pyrene co-treated with benz(a)anthracene co-treated with benzo(b)fluoranthene co-treated with the compound] results in decreased expression of NTN1 mRNA (PMID 27858113)
- [Benzo(a)pyrene co-treated with benz(a)anthracene co-treated with benzo(b)fluoranthene co-treated with the compound] results in decreased expression of NUFIP2 mRNA (PMID 27858113)
- [Benzo(a)pyrene co-treated with benz(a)anthracene co-treated with benzo(b)fluoranthene co-treated with the compound] results in decreased expression of NXPH3 mRNA (PMID 27858113)
- [Benzo(a)pyrene co-treated with benz(a)anthracene co-treated with benzo(b)fluoranthene co-treated with the compound] results in decreased expression of OGA mRNA (PMID 27858113)
- [Benzo(a)pyrene co-treated with benz(a)anthracene co-treated with benzo(b)fluoranthene co-treated with the compound] results in decreased expression of OR13L2 mRNA (PMID 27858113)
- [Benzo(a)pyrene co-treated with benz(a)anthracene co-treated with benzo(b)fluoranthene co-treated with the compound] results in decreased expression of OR55B4 mRNA (PMID 27858113)
- [Benzo(a)pyrene co-treated with benz(a)anthracene co-treated with benzo(b)fluoranthene co-treated with the compound] results in increased expression of ORM3 mRNA (PMID 27858113)
- [Benzo(a)pyrene co-treated with benz(a)anthracene co-treated with benzo(b)fluoranthene co-treated with the compound] results in increased expression of P2RX7 mRNA (PMID 27858113)
- [Benzo(a)pyrene co-treated with benz(a)anthracene co-treated with benzo(b)fluoranthene co-treated with the compound] results in decreased expression of PA2G4 mRNA (PMID 27858113)
- [Benzo(a)pyrene co-treated with benz(a)anthracene co-treated with benzo(b)fluoranthene co-treated with the compound] results in decreased expression of PABPN1L mRNA (PMID 27858113)
- [Benzo(a)pyrene co-treated with benz(a)anthracene co-treated with benzo(b)fluoranthene co-treated with the compound] results in increased expression of PALMD mRNA (PMID 27858113)
- [Benzo(a)pyrene co-treated with benz(a)anthracene co-treated with benzo(b)fluoranthene co-treated with the compound] results in decreased expression of PAPOLA mRNA (PMID 27858113)
- [Benzo(a)pyrene co-treated with benz(a)anthracene co-treated with benzo(b)fluoranthene co-treated with the compound] results in decreased expression of PARM1 mRNA (PMID 27858113)
- [Benzo(a)pyrene co-treated with benz(a)anthracene co-treated with benzo(b)fluoranthene co-treated with the compound] results in increased expression of PBK mRNA (PMID 27858113)
- [Benzo(a)pyrene co-treated with benz(a)anthracene co-treated with benzo(b)fluoranthene co-treated with the compound] results in decreased expression of PBX1 mRNA (PMID 27858113)
- [Benzo(a)pyrene co-treated with benz(a)anthracene co-treated with benzo(b)fluoranthene co-treated with the compound] results in increased expression of PCDH17 mRNA (PMID 27858113)
- [Benzo(a)pyrene co-treated with benz(a)anthracene co-treated with benzo(b)fluoranthene co-treated with the compound] results in decreased expression of PCDHAC2 mRNA (PMID 27858113)
- [Benzo(a)pyrene co-treated with benz(a)anthracene co-treated with benzo(b)fluoranthene co-treated with the compound] results in decreased expression of PCDHGA9 mRNA (PMID 27858113)
- [Benzo(a)pyrene co-treated with benz(a)anthracene co-treated with benzo(b)fluoranthene co-treated with the compound] results in increased expression of PDE4A mRNA (PMID 27858113)
- [Benzo(a)pyrene co-treated with benz(a)anthracene co-treated with benzo(b)fluoranthene co-treated with the compound] results in decreased expression of PEBP1 mRNA (PMID 27858113)
- [Benzo(a)pyrene co-treated with benz(a)anthracene co-treated with benzo(b)fluoranthene co-treated with the compound] results in increased expression of PECAM1 mRNA (PMID 27858113)
- [Benzo(a)pyrene co-treated with benz(a)anthracene co-treated with benzo(b)fluoranthene co-treated with the compound] results in increased expression of PER1 mRNA (PMID 27858113)
- [Benzo(a)pyrene co-treated with benz(a)anthracene co-treated with benzo(b)fluoranthene co-treated with the compound] results in increased expression of PER2 mRNA (PMID 27858113)
- [Benzo(a)pyrene co-treated with benz(a)anthracene co-treated with benzo(b)fluoranthene co-treated with the compound] results in increased expression of PER3 mRNA (PMID 27858113)
- [Benzo(a)pyrene co-treated with benz(a)anthracene co-treated with benzo(b)fluoranthene co-treated with the compound] results in increased expression of PFKFB3 mRNA (PMID 27858113)
- [Benzo(a)pyrene co-treated with benz(a)anthracene co-treated with benzo(b)fluoranthene co-treated with the compound] results in decreased expression of PGAP2 mRNA (PMID 27858113)
- [Benzo(a)pyrene co-treated with benz(a)anthracene co-treated with benzo(b)fluoranthene co-treated with the compound] results in increased expression of PHF19 mRNA (PMID 27858113)
- [Benzo(a)pyrene co-treated with benz(a)anthracene co-treated with benzo(b)fluoranthene co-treated with the compound] results in decreased expression of PHF21A mRNA (PMID 27858113)
- [Benzo(a)pyrene co-treated with benz(a)anthracene co-treated with benzo(b)fluoranthene co-treated with the compound] results in increased expression of PHLDA3 mRNA (PMID 27858113)
- [Benzo(a)pyrene co-treated with benz(a)anthracene co-treated with benzo(b)fluoranthene co-treated with the compound] results in increased expression of PHLPP1 mRNA (PMID 27858113)
- [Benzo(a)pyrene co-treated with benz(a)anthracene co-treated with benzo(b)fluoranthene co-treated with the compound] results in decreased expression of PIGR mRNA (PMID 27858113)
- [Benzo(a)pyrene co-treated with benz(a)anthracene co-treated with benzo(b)fluoranthene co-treated with the compound] results in decreased expression of PIM1 mRNA (PMID 27858113)
- [Benzo(a)pyrene co-treated with benz(a)anthracene co-treated with benzo(b)fluoranthene co-treated with the compound] results in increased expression of PIMREG mRNA (PMID 27858113)
- [Benzo(a)pyrene co-treated with benz(a)anthracene co-treated with benzo(b)fluoranthene co-treated with the compound] results in decreased expression of PINX1 mRNA (PMID 27858113)
- [Benzo(a)pyrene co-treated with benz(a)anthracene co-treated with benzo(b)fluoranthene co-treated with the compound] results in increased expression of PIP4P1 mRNA (PMID 27858113)
- [Benzo(a)pyrene co-treated with benz(a)anthracene co-treated with benzo(b)fluoranthene co-treated with the compound] results in increased expression of PKIG mRNA (PMID 27858113)
- [Benzo(a)pyrene co-treated with benz(a)anthracene co-treated with benzo(b)fluoranthene co-treated with the compound] results in increased expression of PKN3 mRNA (PMID 27858113)
- [Benzo(a)pyrene co-treated with benz(a)anthracene co-treated with benzo(b)fluoranthene co-treated with the compound] results in increased expression of PLAC8 mRNA (PMID 27858113)
- [Benzo(a)pyrene co-treated with benz(a)anthracene co-treated with benzo(b)fluoranthene co-treated with the compound] results in decreased expression of PLAT mRNA (PMID 27858113)
- [Benzo(a)pyrene co-treated with benz(a)anthracene co-treated with benzo(b)fluoranthene co-treated with the compound] results in increased expression of PLCB1 mRNA (PMID 27858113)
- [Benzo(a)pyrene co-treated with benz(a)anthracene co-treated with benzo(b)fluoranthene co-treated with the compound] results in increased expression of PLCD4 mRNA (PMID 27858113)
- [Benzo(a)pyrene co-treated with benz(a)anthracene co-treated with benzo(b)fluoranthene co-treated with the compound] results in increased expression of PLK2 mRNA (PMID 27858113)
- [Benzo(a)pyrene co-treated with benz(a)anthracene co-treated with benzo(b)fluoranthene co-treated with the compound] results in increased expression of PLK5 mRNA (PMID 27858113)
- [Benzo(a)pyrene co-treated with benz(a)anthracene co-treated with benzo(b)fluoranthene co-treated with the compound] results in increased expression of PLSCR2 mRNA (PMID 27858113)
- [Benzo(a)pyrene co-treated with benz(a)anthracene co-treated with benzo(b)fluoranthene co-treated with the compound] results in increased expression of PMAIP1 mRNA (PMID 27858113)
- [Benzo(a)pyrene co-treated with benz(a)anthracene co-treated with benzo(b)fluoranthene co-treated with the compound] results in decreased expression of PMP22 mRNA (PMID 27858113)
- [Benzo(a)pyrene co-treated with benz(a)anthracene co-treated with benzo(b)fluoranthene co-treated with the compound] results in decreased expression of PNMA2 mRNA (PMID 27858113)
- [Benzo(a)pyrene co-treated with benz(a)anthracene co-treated with benzo(b)fluoranthene co-treated with the compound] results in increased expression of POLK mRNA (PMID 27858113)
- [Benzo(a)pyrene co-treated with benz(a)anthracene co-treated with benzo(b)fluoranthene co-treated with the compound] results in decreased expression of PON2 mRNA (PMID 27858113)
- [Benzo(a)pyrene co-treated with benz(a)anthracene co-treated with benzo(b)fluoranthene co-treated with the compound] results in increased expression of POU2AF1 mRNA (PMID 27858113)
- [Benzo(a)pyrene co-treated with benz(a)anthracene co-treated with benzo(b)fluoranthene co-treated with the compound] results in increased expression of PPAP2A mRNA (PMID 27858113)
- [Benzo(a)pyrene co-treated with benz(a)anthracene co-treated with benzo(b)fluoranthene co-treated with the compound] results in decreased expression of PPIG mRNA (PMID 27858113)
- [Benzo(a)pyrene co-treated with benz(a)anthracene co-treated with benzo(b)fluoranthene co-treated with the compound] results in increased expression of PRKAG3 mRNA (PMID 27858113)
- [Benzo(a)pyrene co-treated with benz(a)anthracene co-treated with benzo(b)fluoranthene co-treated with the compound] results in decreased expression of PRKCE mRNA (PMID 27858113)
- [Benzo(a)pyrene co-treated with benz(a)anthracene co-treated with benzo(b)fluoranthene co-treated with the compound] results in decreased expression of PROSER2 mRNA (PMID 27858113)
- [Benzo(a)pyrene co-treated with benz(a)anthracene co-treated with benzo(b)fluoranthene co-treated with the compound] results in decreased expression of PRPF38B mRNA (PMID 27858113)
- [Benzo(a)pyrene co-treated with benz(a)anthracene co-treated with benzo(b)fluoranthene co-treated with the compound] results in decreased expression of PRPF4B mRNA (PMID 27858113)
- [Benzo(a)pyrene co-treated with benz(a)anthracene co-treated with benzo(b)fluoranthene co-treated with the compound] results in increased expression of PRR7 mRNA (PMID 27858113)
- [Benzo(a)pyrene co-treated with benz(a)anthracene co-treated with benzo(b)fluoranthene co-treated with the compound] results in increased expression of PRRG3 mRNA (PMID 27858113)
- [Benzo(a)pyrene co-treated with benz(a)anthracene co-treated with benzo(b)fluoranthene co-treated with the compound] results in increased expression of PRSS12 mRNA (PMID 27858113)
- [Benzo(a)pyrene co-treated with benz(a)anthracene co-treated with benzo(b)fluoranthene co-treated with the compound] results in increased expression of PRSS23 mRNA (PMID 27858113)
- [Benzo(a)pyrene co-treated with benz(a)anthracene co-treated with benzo(b)fluoranthene co-treated with the compound] results in increased expression of PSRC1 mRNA (PMID 27858113)
- [Benzo(a)pyrene co-treated with benz(a)anthracene co-treated with benzo(b)fluoranthene co-treated with the compound] results in decreased expression of PTBP1 mRNA (PMID 27858113)
- [Benzo(a)pyrene co-treated with benz(a)anthracene co-treated with benzo(b)fluoranthene co-treated with the compound] results in decreased expression of PTMA mRNA (PMID 27858113)
- [Benzo(a)pyrene co-treated with benz(a)anthracene co-treated with benzo(b)fluoranthene co-treated with the compound] results in decreased expression of PTPRB mRNA (PMID 27858113)
- [Benzo(a)pyrene co-treated with benz(a)anthracene co-treated with benzo(b)fluoranthene co-treated with the compound] results in increased expression of PTPRG mRNA (PMID 27858113)
- [Benzo(a)pyrene co-treated with benz(a)anthracene co-treated with benzo(b)fluoranthene co-treated with the compound] results in decreased expression of PVRL1 mRNA (PMID 27858113)
- [Benzo(a)pyrene co-treated with benz(a)anthracene co-treated with benzo(b)fluoranthene co-treated with the compound] results in increased expression of PWWP4B mRNA (PMID 27858113)
- [Benzo(a)pyrene co-treated with benz(a)anthracene co-treated with benzo(b)fluoranthene co-treated with the compound] results in decreased expression of RAB11FIP1 mRNA (PMID 27858113)
- [Benzo(a)pyrene co-treated with benz(a)anthracene co-treated with benzo(b)fluoranthene co-treated with the compound] results in increased expression of RAD51 mRNA (PMID 27858113)
- [Benzo(a)pyrene co-treated with benz(a)anthracene co-treated with benzo(b)fluoranthene co-treated with the compound] results in increased expression of RAI2 mRNA (PMID 27858113)
- [Benzo(a)pyrene co-treated with benz(a)anthracene co-treated with benzo(b)fluoranthene co-treated with the compound] results in increased expression of RAMP3 mRNA (PMID 27858113)
- [Benzo(a)pyrene co-treated with benz(a)anthracene co-treated with benzo(b)fluoranthene co-treated with the compound] results in increased expression of RASD2 mRNA (PMID 27858113)
- [Benzo(a)pyrene co-treated with benz(a)anthracene co-treated with benzo(b)fluoranthene co-treated with the compound] results in increased expression of RASGEF1C mRNA (PMID 27858113)
- [Benzo(a)pyrene co-treated with benz(a)anthracene co-treated with benzo(b)fluoranthene co-treated with the compound] results in increased expression of RASGRP3 mRNA (PMID 27858113)
- [Benzo(a)pyrene co-treated with benz(a)anthracene co-treated with benzo(b)fluoranthene co-treated with the compound] results in decreased expression of RASL11A mRNA (PMID 27858113)
- [Benzo(a)pyrene co-treated with benz(a)anthracene co-treated with benzo(b)fluoranthene co-treated with the compound] results in increased expression of RBP1 mRNA (PMID 27858113)
- [Benzo(a)pyrene co-treated with benz(a)anthracene co-treated with benzo(b)fluoranthene co-treated with the compound] results in increased expression of REEP1 mRNA (PMID 27858113)
- [Benzo(a)pyrene co-treated with benz(a)anthracene co-treated with benzo(b)fluoranthene co-treated with the compound] results in increased expression of REEP2 mRNA (PMID 27858113)
- [Benzo(a)pyrene co-treated with benz(a)anthracene co-treated with benzo(b)fluoranthene co-treated with the compound] results in increased expression of REV1 mRNA (PMID 27858113)
- [Benzo(a)pyrene co-treated with benz(a)anthracene co-treated with benzo(b)fluoranthene co-treated with the compound] results in increased expression of RGS12 mRNA (PMID 27858113)
- [Benzo(a)pyrene co-treated with benz(a)anthracene co-treated with benzo(b)fluoranthene co-treated with the compound] results in decreased expression of RGS7BP mRNA (PMID 27858113)
- [Benzo(a)pyrene co-treated with benz(a)anthracene co-treated with benzo(b)fluoranthene co-treated with the compound] results in increased expression of RHOB mRNA (PMID 27858113)
- [Benzo(a)pyrene co-treated with benz(a)anthracene co-treated with benzo(b)fluoranthene co-treated with the compound] results in decreased expression of RHOX8 mRNA (PMID 27858113)
- [Benzo(a)pyrene co-treated with benz(a)anthracene co-treated with benzo(b)fluoranthene co-treated with the compound] results in increased expression of RIPPLY3 mRNA (PMID 27858113)
- [Benzo(a)pyrene co-treated with benz(a)anthracene co-treated with benzo(b)fluoranthene co-treated with the compound] results in decreased expression of RMRP mRNA (PMID 27858113)
- [Benzo(a)pyrene co-treated with benz(a)anthracene co-treated with benzo(b)fluoranthene co-treated with the compound] results in decreased expression of RN4.5S mRNA (PMID 27858113)
- [Benzo(a)pyrene co-treated with benz(a)anthracene co-treated with benzo(b)fluoranthene co-treated with the compound] results in decreased expression of RNASE10 mRNA (PMID 27858113)
- [Benzo(a)pyrene co-treated with benz(a)anthracene co-treated with benzo(b)fluoranthene co-treated with the compound] results in increased expression of RNASEH2B mRNA (PMID 27858113)
- [Benzo(a)pyrene co-treated with benz(a)anthracene co-treated with benzo(b)fluoranthene co-treated with the compound] results in decreased expression of RNF144A mRNA (PMID 27858113)
- [Benzo(a)pyrene co-treated with benz(a)anthracene co-treated with benzo(b)fluoranthene co-treated with the compound] results in increased expression of RNF169 mRNA (PMID 27858113)
- [Benzo(a)pyrene co-treated with benz(a)anthracene co-treated with benzo(b)fluoranthene co-treated with the compound] results in decreased expression of RNU2-10 mRNA (PMID 27858113)
- [Benzo(a)pyrene co-treated with benz(a)anthracene co-treated with benzo(b)fluoranthene co-treated with the compound] results in decreased expression of ROCK2 mRNA (PMID 27858113)
- [Benzo(a)pyrene co-treated with benz(a)anthracene co-treated with benzo(b)fluoranthene co-treated with the compound] results in increased expression of RORC mRNA (PMID 27858113)
- [Benzo(a)pyrene co-treated with benz(a)anthracene co-treated with benzo(b)fluoranthene co-treated with the compound] results in increased expression of RPAP2 mRNA (PMID 27858113)
- [Benzo(a)pyrene co-treated with benz(a)anthracene co-treated with benzo(b)fluoranthene co-treated with the compound] results in increased expression of RPS27L mRNA (PMID 27858113)
- [Benzo(a)pyrene co-treated with benz(a)anthracene co-treated with benzo(b)fluoranthene co-treated with the compound] results in increased expression of RRM1 mRNA (PMID 27858113)
- [Benzo(a)pyrene co-treated with benz(a)anthracene co-treated with benzo(b)fluoranthene co-treated with the compound] results in increased expression of RRM2 mRNA (PMID 27858113)

Compound: chrysene (MeSH C031180)
